A biochemical reaction

Equation
D-Mannose 6-phosphate <=> D-Fructose 6-phosphate

Compounds
* D-Fructose 6-phosphate (C00085, C6H13O9P)
* D-Mannose 6-phosphate (C00275, C6H13O9P)

Substrate-product pairs
* D-Fructose 6-phosphate / D-Mannose 6-phosphate (RC00376)

Pathways
* Fructose and mannose metabolism (map00051)
* Amino sugar and nucleotide sugar metabolism (map00520)
* Metabolic pathways (map01100)
* Biosynthesis of secondary metabolites (map01110)
* Biosynthesis of cofactors (map01240)
* Biosynthesis of nucleotide sugars (map01250)

Modules
* Ascorbate biosynthesis, plants, fructose-6P => ascorbate (M00114)
* GDP-Man biosynthesis, Fru-6P => GDP-Man (M01000)
* GDP-D-Rha4N biosynthesis, Fru-6P => GDP-D-Rha4N (M01006)

The reaction described above: D-mannose-6-phosphate aldose-ketose-isomerase
KEGG reaction R00772

Enzymes
* mannose-6-phosphate isomerase (EC 5.3.1.8)

Orthologs
* mannose-6-phosphate isomerase (manA, MPI, K01809): human MPI; budding yeast PMI40; Arabidopsis DIN9, MEE31; E. coli manA
* glucose/mannose-6-phosphate isomerase (pgi-pmi, K15916)
* mannose-1-phosphate guanylyltransferase / mannose-6-phosphate isomerase (algA, xanB, K16011)
* mannose-6-phosphate isomerase (pmi, K28465)

Cross-references
* RHEA: 12359
